# TRPM2
Organism: Homo sapiens

Complexes listed under this subunit:
1. TRPM2 x4 [PDB; PDB:8e6s, PDB:8e6r, PDB:6puo, PDB:6mj2, PDB:8e6u, PDB:6mix, PDB:7vq1, PDB:6pus]